Organism: Crocosphaera subtropica (strain ATCC 51142 / BH68) (Cyanothece sp. (strain ATCC 51142))

Sub-pathway: isopentenyl diphosphate from 1-deoxy-D-xylulose 5-phosphate
Step 1 of 6: 1-deoxy-D-xylulose 5-phosphate reductoisomerase, gene dxr (cce_2124), UniProt B1WNP5, EC 1.1.1.267
  1-deoxy-D-xylulose 5-phosphate + NADPH + H(+) => 2-C-methyl-D-erythritol 4-phosphate + NADP(+) [RHEA:13717]
  Cofactors: Mg(2+), Mn(2+)
  Evidence for the pathway: by sequence model
Step 2 of 6: 2-C-methyl-D-erythritol 4-phosphate cytidylyltransferase, gene ispD (cce_0963), UniProt B1WSY4, EC 2.7.7.60
  2-C-methyl-D-erythritol 4-phosphate + CTP + H(+) = 4-CDP-2-C-methyl-D-erythritol + diphosphate [RHEA:13429]
  Evidence for the pathway: by sequence model
Step 5 of 6: 4-hydroxy-3-methylbut-2-en-1-yl diphosphate synthase (ferredoxin), gene ispG (cce_2312), UniProt B1WQF1, EC 1.17.7.1
  (2E)-4-hydroxy-3-methylbut-2-enyl diphosphate + 2 oxidized [2Fe-2S]-[ferredoxin] + H2O = 2-C-methyl-D-erythritol 2,4-cyclic diphosphate + 2 reduced [2Fe-2S]-[ferredoxin] + H(+) [RHEA:26119]
  Cofactors: [4Fe-4S] cluster
  Function: Converts 2C-methyl-D-erythritol 2,4-cyclodiphosphate (ME-2,4cPP) into 1-hydroxy-2-methyl-2-(E)-butenyl 4-diphosphate.
  Evidence for the pathway: by sequence model
Step 6 of 6: 4-hydroxy-3-methylbut-2-enyl diphosphate reductase, gene ispH (cce_1108), UniProt B1WTZ2, EC 1.17.7.4
  isopentenyl diphosphate + 2 oxidized [2Fe-2S]-[ferredoxin] + H2O = (2E)-4-hydroxy-3-methylbut-2-enyl diphosphate + 2 reduced [2Fe-2S]-[ferredoxin] + 2 H(+) [RHEA:24488]
  dimethylallyl diphosphate + 2 oxidized [2Fe-2S]-[ferredoxin] + H2O = (2E)-4-hydroxy-3-methylbut-2-enyl diphosphate + 2 reduced [2Fe-2S]-[ferredoxin] + 2 H(+) [RHEA:24825]
  Cofactors: [4Fe-4S] cluster
  Evidence for the pathway: by sequence model

Pathway: isopentenyl diphosphate biosynthesis via DXP pathway (isoprenoid biosynthesis) in Crocosphaera subtropica (strain ATCC 51142 / BH68) (Cyanothece sp. (strain ATCC 51142)).
